D-threo-isocitrate(3-) (Homo sapiens): relations recorded in HumanCyc
Pathway Commons derived these pairs by rule from the database's reactions. Any PMIDs belong to those reactions, and may not test the pair.

D-threo-isocitrate(3-) is produced from citrate(3-) [PMID 1052766, 1946331, 34354088].
D-threo-isocitrate(3-) is used to produce oxalatosuccinate(3-).